MNXR118163: desmethylsulochrin O-methyltransferase

Reaction: S-adenosyl-L-homocysteine (MNXM1102167) + sulochrin (MNXM2287) = S-adenosyl-L-methionine (MNXM1363767) + demethylsulochrin (MNXM4565)
Mass and charge balanced.
Compounds:
- S-adenosyl-L-homocysteine (MNXM1102167; chebi:57856), C14H20N6O5S, charge 0, SMILES NC1=NC=NC2=C1N=CN2[C@@H]1O[C@H](CSCC[C@H]([NH3+])C(=O)[O-])[C@@H](O)[C@H]1O
- sulochrin (MNXM2287; chebi:77639), C17H15O7, charge -1, SMILES COC(=O)C1=CC(O)=CC(OC)=C1C(=O)C1=C(O)C=C(C)C=C1[O-]
- S-adenosyl-L-methionine (MNXM1363767; chebi:59789), C15H23N6O5S, charge 1, SMILES C[S+](CC[C@H]([NH3+])C(=O)[O-])C[C@H]1O[C@@H](N2C=NC3=C2N=CN=C3N)[C@H](O)[C@@H]1O
- demethylsulochrin (MNXM4565; chebi:77886), C16H12O7, charge -2, SMILES COC1=C(C(=O)C2=C(O)C=C(C)C=C2[O-])C(C(=O)[O-])=CC(O)=C1
EC numbers: 2.1.1

The same reaction in each source database:
- MetaCyc RXN-13551 (desmethylsulochrin O-methyltransferase): S-adenosyl-L-methionine + demethylsulochrin => sulochrin + S-adenosyl-L-homocysteine
- ModelSEED rxn47685 (desmethylsulochrin O-methyltransferase): S-Adenosyl-L-methionine + Demethylsulochrin = S-Adenosyl-homocysteine + Sulochrin
